Malonyl-CoA biosynthesis in Amoebophilus asiaticus (strain 5a2)

Class: Lipid metabolism

Sub-pathway: malonyl-CoA from acetyl-CoA
Step 1 of 1: Acetyl-coenzyme A carboxylase carboxyl transferase subunit beta, gene accD (Aasi_1431), UniProt B3EU20, EC 2.1.3.15
  N(6)-carboxybiotinyl-L-lysyl-[protein] + acetyl-CoA = N(6)-biotinyl-L-lysyl-[protein] + malonyl-CoA [RHEA:54728]
  Location: Cytoplasm
  Evidence for the pathway: by sequence model
